Ethinyl Estradiol
Gallus gallus, Comparative Toxicogenomics Database, MeSH D004997

Ethinyl Estradiol binds to protein:
- ESR1 (PMID 11162928)

Interactions in context:
- Ethinyl Estradiol inhibits the reaction [[6-fluorotestosterone co-treated with Norgestrel] binds to and results in increased activity of AR protein] (PMID 33049310)
- Ethinyl Estradiol binds to and results in increased activity of ESR1 protein (PMID 33049310)
